Sophorosyloxy-Fatty-Acids (cpd37144) in ModelSEED biochemistry

Synonyms: a sophorosyloxyfatty acid

MetaCyc Sophorosyloxy-Fatty-Acids

Formed in:
- H2O + Sophorosyloxy-FAs-O-6-Acet <=> Acetate + H+ + Sophorosyloxy-Fatty-Acids (rxn45790)
- UDP-glucose + Beta-D-Glucosyloxy-FAs <=> UDP + H+ + Sophorosyloxy-Fatty-Acids (rxn47809)
Consumed in:
- Acetyl-CoA + Sophorosyloxy-Fatty-Acids <=> CoA + Sophorosyloxy-FAs-O-6-Acet (rxn44931)